Chitin degradation in Salmonella typhi

Class: Glycan degradation

Member: Chitooligosaccharide deacetylase, gene chbG (STY1796), UniProt Q8Z6H0, EC 3.5.1.105
  N,N'-diacetylchitobiose + H2O = N-acetyl-beta-D-glucosaminyl-(1->4)-D-glucosamine + acetate [RHEA:27469]
  diacetylchitobiose-6'-phosphate + H2O = N'-monoacetylchitobiose-6'-phosphate + acetate [RHEA:35083]
  Cofactors: Mg(2+)
  Location: Cytoplasm
  Function: Involved in the degradation of chitin. ChbG is essential for growth on the acetylated chitooligosaccharides chitobiose and chitotriose but is dispensable for growth on cellobiose and chitosan dimer, the deacetylated form of chitobiose. Deacetylation of chitobiose-6-P and chitotriose-6-P is necessary for both the activation of the chb promoter by the regulatory protein ChbR and the hydrolysis of phosphorylated beta-glucosides by the phospho-beta-glucosidase ChbF. Catalyzes the removal of only one acetyl group from chitobiose-6-P to yield monoacetylchitobiose-6-P, the inducer of ChbR and the substrate of ChbF.
  Evidence for the pathway: by sequence model
